Prodigiosin biosynthesis in Prodigiosinella confusarubida (Serratia sp. (strain ATCC 39006))

Class: Antibiotic biosynthesis

Member: L-prolyl-[peptidyl-carrier protein] dehydrogenase, gene pigA, UniProt Q5W271, EC 1.3.8.14
  L-prolyl-[peptidyl-carrier protein] + 2 oxidized [electron-transfer flavoprotein] + H(+) = (1H-pyrrole-2-carbonyl)-[peptidyl-carrier protein] + 2 reduced [electron-transfer flavoprotein] [RHEA:55152] PMID:15853884
  Cofactors: FAD
  Function: Involved in the biosynthesis of 4-methoxy-2,2'-bipyrrole-5-carbaldehyde (MBC), one of the terminal products involved in the biosynthesis of the red antibiotic prodigiosin (Pig). Catalyzes the desaturation of the L-prolyl-[PigG] to yield 1H-pyrrole-2-carbonyl-[PigG].
  Evidence for the pathway: curator inference (PMID:15853884, PMID:17002325)
Member: Oxidoreductase PigB, gene pigB, UniProt Q5W270, EC 1.-.-.-
  Cofactors: FAD
  Location: Membrane; Multi-pass membrane protein
  Function: Involved in the biosynthesis of 2-methyl-3-n-amyl-pyrrole (MAP), one of the terminal products involved in the biosynthesis of the red antibiotic prodigiosin (Pig). Catalyzes the oxidation of dihydro form of MAP (H2MAP) to yield MAP.
  Evidence for the pathway: curator inference (PMID:15853884)
Member: Prodigiosin synthesizing transferase PigC, gene pigC, UniProt Q5W269, EC 6.4.-.-
  Function: Involved in the biosynthesis of 2-methyl-3-n-amyl-pyrrole (MAP), one of the terminal products involved in the biosynthesis of the red antibiotic prodigiosin (Pig). Catalyzes the transfer of 2-methyl-3-n-amyl-pyrrole (MAP) to 4-methoxy-2,2'-bipyrrole-5-carbaldehyde (MBC) to yield prodigiosin.
  Evidence for the pathway: curator inference (PMID:15853884)
Member: Thiamine diphosphate dependent-3-acetyloctanal synthase PigD, gene pigD, UniProt Q5W268, EC 2.2.1.12
  (2E)-octenal + pyruvate + H(+) = (S)-3-acetyloctanal + CO2 [RHEA:42832]
  Cofactors: thiamine diphosphate
  Function: Involved in the biosynthesis of 2-methyl-3-n-amyl-pyrrole (MAP), one of the terminal products involved in the biosynthesis of the red antibiotic prodigiosin (Pig). Catalyzes the decarboxylation of pyruvate, followed by the modification of the resulting two-carbon fragment acetaldehyde at the C3 position of the 2-octenal (1,2-addition of acetaldehyde) giving 3-acetyloctanal.
  Evidence for the pathway: curator inference (PMID:15853884)
Member: Aminotransferase PigE, gene pigE, UniProt Q5W267, EC 2.6.1.-
  Cofactors: pyridoxal 5'-phosphate
  Function: Involved in the biosynthesis of 2-methyl-3-n-amyl-pyrrole (MAP), one of the terminal products involved in the biosynthesis of the red antibiotic prodigiosin (Pig). Catalyzes the transamination to the aldehyde group of 3-acetyloctanal, resulting in an aminoketone, which spontaneously cyclizes to yield the dihydro form of MAP (H2MAP).
  Evidence for the pathway: curator inference (PMID:15853884)
Member: S-adenosyl-L-methionine-dependent methyl transferase PigF, gene pigF, UniProt Q5W266, EC 2.1.1.-
  Function: Involved in the biosynthesis of 4-methoxy-2,2'-bipyrrole-5-carbaldehyde (MBC), one of the terminal products involved in the biosynthesis of the red antibiotic prodigiosin (Pig). Catalyzes the transfer of a methyl group from S-adenosyl-L-methionine (SAM) to the hydroxyl group of 4-hydroxy-2,2'-bipyrrole-5-carbaldehyde (HBC) to yield 4-methoxy-2,2'-bipyrrole-5-carbaldehyde (MBC).
  Evidence for the pathway: curator inference (PMID:15853884)
Member: Probable acyl carrier protein PigG, gene pigG, UniProt Q5W265
  Function: Involved in the biosynthesis of 4-methoxy-2,2'-bipyrrole-5-carbaldehyde (MBC), one of the terminal products involved in the biosynthesis of the red antibiotic prodigiosin (Pig). Carrier of the L-prolyl group transferred from L-prolyl-AMP by PigI.
  Evidence for the pathway: curator inference (PMID:15853884, PMID:17002325)
Member: 4-hydroxy-2,2'-bipyrrole-5-methanol synthase PigH, gene pigH, UniProt Q5W264, EC 2.3.2.-
  Cofactors: pyridoxal 5'-phosphate
  Location: Membrane; Single-pass membrane protein
  Function: Involved in the biosynthesis of 4-methoxy-2,2'-bipyrrole-5-carbaldehyde (MBC), one of the terminal products involved in the biosynthesis of the red antibiotic prodigiosin (Pig). Carrier of the L-malonyl group (malonyl-S-PigH), which is decarboxylated by PigJ to yield a C2 carbanion acetyl-S-PigH. Then the pyrrolyl group of pyrrolyl-S-cysteinyl PigJ intermediate is captured by the C2 carbanion acetyl-S-PigH to yield the pyrrolyl-beta-ketoacyl-S-PigH. In the last step, PigH catalyzes the decarboxylative condensation between the pyrrolyl-beta-ketoacyl (pyrrolyl-beta-ketoacyl-S-PigH) and L-serine to yield 4-hydroxy-2,2'-bipyrrole-5-methanol (HBM).
  Evidence for the pathway: curator inference (PMID:15853884, PMID:17002325)
Member: L-proline--[L-prolyl-carrier protein] ligase, gene pigI, UniProt Q5W263, EC 6.2.1.53
  holo-[peptidyl-carrier protein] + L-proline + ATP = L-prolyl-[peptidyl-carrier protein] + AMP + diphosphate [RHEA:11656] PMID:17002325
  Evidence for the pathway: experimental (PMID:15853884, PMID:17002325)
Member: Beta-ketoacyl synthase PigJ, gene pigJ, UniProt Q5W262, EC 2.3.1.-
  Function: Involved in the biosynthesis of 4-methoxy-2,2'-bipyrrole-5-carbaldehyde (MBC), one of the terminal products involved in the biosynthesis of the red antibiotic prodigiosin (Pig). Catalyzes the decarboxylation on the malonyl group attached to PigH to yield a C2 carbanion of acetyl-S-PigH. Then, the heterocyclic pyrrole group of PigG moves to the PigJ active site Cys-525 to generate a transient pyrrolyl-S-cysteinyl PigJ intermediate (acyl donor) whose pyrrolyl group is captured by the C2 carbanion of acetyl-S-PigH to yield the pyrrolyl-beta-ketoacyl-S-PigH.
  Evidence for the pathway: curator inference (PMID:15853884, PMID:17002325)
Member: Probable NAD(P)H nitroreductase PigM, gene pigM, UniProt Q5W259, EC 1.-.-.-
  Cofactors: FMN
  Function: Involved in the biosynthesis of 4-methoxy-2,2'-bipyrrole-5-carbaldehyde (MBC), one of the terminal products involved in the biosynthesis of the red antibiotic prodigiosin (Pig). Catalyzes the oxidation of the hydroxy group of 4-hydroxy-2,2'-bipyrrole-5-methanol (HBM) to yield 4-methoxy-2,2'-bipyrrole-5-carbaldehyde (MBC).
  Evidence for the pathway: curator inference (PMID:15853884)
Member: FAD assembly factor SdhE, gene sdhE, UniProt G4V4G2
  Location: Cytoplasm
  Function: An FAD assembly protein, which accelerates covalent attachment of the cofactor into other proteins (PubMed:24070374, PubMed:24374335). Plays an essential role in the assembly of succinate dehydrogenase (SDH, respiratory complex II), an enzyme complex that is a component of both the tricarboxylic acid cycle and the electron transport chain, and which couples the oxidation of succinate to fumarate with the reduction of ubiquinone (coenzyme Q) to ubiquinol. Required for flavinylation (covalent attachment of FAD) of the flavoprotein subunit SdhA of SDH (PubMed:22474332). Required for flavinylation of the flavoprotein subunit FrdA of fumarate reductase (FRD) (PubMed:24374335). Flavinylation of SDH and FRD occurs in a similar but not identical manner, as site-specific mutations display subtle differences between them (PubMed:24070374, PubMed:24374335). Flavinylates SdhA in vivo in the absence of the other SDH subunits; SdhE mutants that do not flavinylate also interfere with wild-type activity in a possible dominant-negative fashion (PubMed:24070374). Weakly binds to FAD and facilitates its binding to SdhA (PubMed:22474332). Required for production of prodigiosin antibiotic (Pig); overproduction of SdhE in a deletion mutant leads to decreased synthesis of Pig compared to wild-type (PubMed:22474332). Capable of flavinylating A.pasteurianus SdhA when the SDH operon and this gene are expressed in G.oxydans; flavinylation of SdhA is detected only in the presence of sdhE (PubMed:26399411).
  Evidence for the pathway: experimental (PMID:22474332)
Member: Inner membrane protein YgfX, gene ygfX, UniProt G4V4G3
  Location: Cell inner membrane; Multi-pass membrane protein
  Function: Required for production of prodigiosin antibiotic (Pig); overproduction in ygfX, sdhE or double sdhE-ygfX deletion mutants leads to nearly 10-fold increased synthesis of Pig (PubMed:22474332, PubMed:23657679). Overexpressing cells have somewhat altered cell length depending on growth phase (PubMed:23657679). Does not function as a toxin; overexpression in the presence or absence of sdhE (the putative antitoxin) has no effect on growth rate (PubMed:23657679).
  Evidence for the pathway: experimental (PMID:22474332, PMID:23657679)
